A human gene variant entry

Variations
- mutations; OmimVar: 613441

Networks
- Cobalamin transport and metabolism (nt06538)

Diseases
- Transcobalamin II deficiency (H01190)

Name of this variant: TCN2 deficiency
KEGG variant 6948v1, Homo sapiens
Type: Loss of function
Gene: TCN2  transcobalamin 2

References
- Barshop BA et al. Transcobalamin II deficiency presenting with methylmalonic aciduria and homocystinuria and abnormal absorption of cobalamin. Am J Med Genet 35:222-8 (1990) PMID:2309761
